(E)-feruloylacetyl-CoA (cpd38177) in ModelSEED biochemistry

formula C33H42N7O20P3S, charge -4; SMILES COc1cc(/C=C/C(=O)CC(=O)SCCNC(=O)CCNC(=O)C(O)C(C)(C)COP(=O)([O-])OP(=O)([O-])OC[C@H]2O[C@@H](n3cnc4c(N)ncnc43)[C@H](O)[C@@H]2OP(=O)([O-])[O-])ccc1O; InChIKey KBVPPTKWCRMUEW-MKBARTHHSA-J

ChEBI 142389

Formed in:
- H+ + Malonyl-CoA + Feruloyl-CoA <=> CoA + CO2 + (E)-feruloylacetyl-CoA (rxn49480)
Consumed in:
- H2O + Feruloyl-CoA + (E)-feruloylacetyl-CoA <=> 2 CoA + CO2 + Curcumin (rxn50321)
- H2O + 4-Coumaroyl-CoA + (E)-feruloylacetyl-CoA <=> 2 CoA + CO2 + Demethoxycurcumin (rxn50350)